Organism: Chlorobium phaeobacteroides (strain DSM 266 / SMG 266 / 2430)

Sub-pathway: UDP from UMP (UMPK route)
Step 1 of 1: Uridylate kinase, gene pyrH (Cpha266_2008), UniProt A1BHZ3, EC 2.7.4.22
  UMP + ATP = UDP + ADP [RHEA:24400]
  Regulation: Allosterically activated by GTP. Inhibited by UTP.
  Location: Cytoplasm
  Function: Catalyzes the reversible phosphorylation of UMP to UDP.
  Evidence for the pathway: by sequence model

Sub-pathway: CTP from UDP
Step 2 of 2: CTP synthase, gene pyrG (Cpha266_2661), UniProt A1BJR8, EC 6.3.4.2
  UTP + L-glutamine + ATP + H2O = CTP + L-glutamate + ADP + phosphate + 2 H(+) [RHEA:26426]
  L-glutamine + H2O = L-glutamate + NH4(+) [RHEA:15889]
  UTP + NH4(+) + ATP = CTP + ADP + phosphate + 2 H(+) [RHEA:16597]
  Regulation: Allosterically activated by GTP, when glutamine is the substrate; GTP has no effect on the reaction when ammonia is the substrate. The allosteric effector GTP functions by stabilizing the protein conformation that binds the tetrahedral intermediate(s) formed during glutamine hydrolysis. Inhibited by the product CTP, via allosteric rather than competitive inhibition.
  Evidence for the pathway: by sequence model

Pathway: CTP biosynthesis via de novo pathway (pyrimidine metabolism) in Chlorobium phaeobacteroides (strain DSM 266 / SMG 266 / 2430).
